KIF2C: pathway-derived functional interactions
Reactome functional interaction network. Organism: Homo sapiens.

- KIF2C is acted on by [activation, same complex, shared input] AURKB, BIRC5, CDCA8, INCENP.
- KIF2C is acted on by [catalysis, same complex, shared input] PLK1.
- KIF2C is acted on by [catalysis] CCNB1, CCNB2, CDK1, ESPL1.
- KIF2C is functionally linked, without direction, to [same complex, same reaction, shared input] CDC42, DIAPH2.
- KIF2C is functionally linked, without direction, to [same complex, shared input] ACTR10, ACTR1A, AHCTF1, ARCN1, B9D2, BUB1, BUB1B, BUB3, CAPZA1, CAPZA2, CAPZA3, CAPZB, CDC20, CDCA5, CENPA, CENPC, CENPE, CENPF, CENPH, CENPI, CENPK, CENPL, CENPM, CENPN, CENPO, CENPP, CENPQ, CENPS, CENPT, CENPU, CKAP5, CLASP1, CLASP2, CLIP1, COPA, COPB1, COPB2, COPE, COPG1, COPG2, COPZ1, COPZ2, DCTN1, DCTN2, DCTN3, DCTN4, DCTN5, DCTN6, DSN1, DYNC1H1, DYNC1I1, DYNC1I2, DYNC1LI1, DYNC1LI2, DYNLL1, DYNLL2, EML4, ERCC6L, ITGB3BP, KDELR1, KDELR2, KDELR3, KIF18A, KIF2A, KIF2B, KNL1, KNTC1, MAD1L1, MAD2L1, MAPRE1, MIS12, NDC80, NDE1, NDEL1, NSL1, NUDC, NUF2, NUP107, NUP133, NUP160, NUP37, NUP43, NUP85, NUP98, PAFAH1B1, PDS5A, PDS5B, PMF1, PPP1CC, RAB1B, RAD21, RANBP2, RANGAP1, RCC2, RPS27, SEC13, SEC22B, SEH1L, SGO1, SGO2, SKA1, SKA2, SMC1A, SMC3, SPC24, SPC25, SPDL1, STAG1, STAG2, SURF4, TAOK1, TMED10, TMED2, TMED3, TMED7, TMED9, WAPL, XPO1, ZW10, ZWILCH, ZWINT.
- KIF2C is functionally linked, without direction, to [shared input] ACTR1B, BNIP1, HLA-DPA1, HLA-DPB1, HLA-DQA1, HLA-DQA2, HLA-DQB1, HLA-DQB2, HLA-DRA, HLA-DRB1, HLA-DRB3, HLA-DRB4, HLA-DRB5, NBAS, OSBPL1A, RAB7A, RILP, RINT1, SPTBN2, STX18, USE1.